superpathway of phenylalanine, tyrosine and tryptophan biosynthesis

Organism: Saccharomyces cerevisiae S288C
Source: YeastCyc 27.5

Reaction steps:
[3-dehydroquinate biosynthesis I]
1. phosphoenolpyruvate + D-erythrose 4-phosphate + H2O => 3-deoxy-D-arabino-heptulosonate 7-phosphate + phosphate (EC 2.5.1.54; DAHPSYN-RXN)
   enzyme: 3-deoxy-7-phosphoheptulonate synthase, encoded by ARO4 (YBR249C)
   enzyme: 3-deoxy-D-arabine-heptulosonate-7-phosphate synthase, encoded by ARO3 (YDR035W)
2. 3-deoxy-D-arabino-heptulosonate 7-phosphate => phosphate + 3-dehydroquinate (EC 4.2.3.4; 3-DEHYDROQUINATE-SYNTHASE-RXN)
   enzyme: 3-dehydroquinate synthase, encoded by ARO1 (YDR127W); evidence: experimental, PMID 6355828
[chorismate biosynthesis from 3-dehydroquinate]
3. 3-dehydroquinate => H2O + 3-dehydroshikimate (EC 4.2.1.10; 3-DEHYDROQUINATE-DEHYDRATASE-RXN)
   enzyme: 3-dehydroquinate dehydratase, encoded by ARO1 (YDR127W); evidence: experimental, PMID 6355828
4. H+ + 3-dehydroshikimate + NADPH => NADP+ + shikimate (EC 1.1.1.25; SHIKIMATE-5-DEHYDROGENASE-RXN)
   enzyme: shikimate dehydrogenase, encoded by ARO1 (YDR127W); evidence: experimental, PMID 6355828
5. shikimate + ATP => H+ + shikimate 3-phosphate + ADP (EC 2.7.1.71; SHIKIMATE-KINASE-RXN)
   enzyme: shikimate kinase, encoded by ARO1 (YDR127W); evidence: experimental, PMID 6355828
6. shikimate 3-phosphate + phosphoenolpyruvate => 5-enolpyruvoyl-shikimate 3-phosphate + phosphate (EC 2.5.1.19; 2.5.1.19-RXN)
   enzyme: 3-phosphoshikimate 1-carboxyvinyltransferase, encoded by ARO1 (YDR127W); evidence: experimental, PMID 6355828
7. 5-enolpyruvoyl-shikimate 3-phosphate => phosphate + chorismate (EC 4.2.3.5; CHORISMATE-SYNTHASE-RXN)
   enzyme: chorismate synthase, encoded by ARO2 (YGL148W)
[tyrosine biosynthesis]
8. chorismate => prephenate (EC 5.4.99.5; CHORISMATEMUT-RXN)
   enzyme: chorismate mutase, encoded by ARO7 (YPR060C)
9. prephenate + NAD+ => 4-hydroxyphenylpyruvate + CO2 + NADH (EC 1.3.1.12; PREPHENATEDEHYDROG-RXN)
   enzyme: prephenate dehydrogenase, encoded by TYR1 (YBR166C); evidence: experimental, PMID 30771296
10. 4-hydroxyphenylpyruvate + L-glutamate <=> L-tyrosine + 2-oxoglutarate (EC 2.6.1.1, 2.6.1.57, 2.6.1.5, 2.6.1.27; TYROSINE-AMINOTRANSFERASE-RXN)
   enzyme: L-tyrosine:2-oxoglutarate aminotransferase, encoded by ARO8 (YGL202W); cofactors: pyridoxal 5'-phosphate; evidence: experimental, PMID 9491082
[L-tryptophan biosynthesis]
11. chorismate + L-glutamine => H+ + anthranilate + L-glutamate + pyruvate (EC 4.1.3.27; ANTHRANSYN-RXN)
   enzyme: anthranilate synthase, encoded by TRP2 (YER090W) + TRP3 (YKL211C)
12. anthranilate + 5-phospho-α-D-ribose 1-diphosphate => N-(5-phosphoribosyl)-anthranilate + diphosphate (EC 2.4.2.18; PRTRANS-RXN)
   enzyme: anthranilate phosphoribosyl transferase, encoded by TRP4 (YDR354W)
13. N-(5-phosphoribosyl)-anthranilate => 1-(o-carboxyphenylamino)-1'-deoxyribulose 5'-phosphate (EC 5.3.1.24; PRAISOM-RXN)
   enzyme: N-(5'-phosphoribosyl)-anthranilate isomerase, encoded by TRP1 (YDR007W)
14. H+ + 1-(o-carboxyphenylamino)-1'-deoxyribulose 5'-phosphate => (1S,2R)-1-C-(indol-3-yl)glycerol 3-phosphate + CO2 + H2O (EC 4.1.1.48; IGPSYN-RXN)
   enzyme: indole-3-glycerol phosphate synthase, encoded by TRP3 (YKL211C)
15. (1S,2R)-1-C-(indol-3-yl)glycerol 3-phosphate => indole + D-glyceraldehyde 3-phosphate (EC 4.1.2.8; RXN0-2381)
   enzyme: tryptophan synthetase, encoded by TRP5 (YGL026C)
16. L-serine + indole => L-tryptophan + H2O (EC 4.2.1.122; RXN0-2382)
   enzyme: tryptophan synthetase, encoded by TRP5 (YGL026C)

Genes (13): ARO4, ARO3, ARO1, ARO2, ARO7, TYR1, ARO8, TRP2, TRP3, TRP4, TRP1, TRP5, ARO9

Identifier: COMPLETE-ARO-YEAST-PWY
Synonyms: complete aromatic amino acid biosynthesis; aromatic amino acid biosynthesis
Pathway class: Amino Acid Biosynthesis
Sub-pathways: L-tryptophan biosynthesis
Linked pathways: L-serine -> L-serine biosynthesis I
Evidence: author statement, computational
References: PMID 1943992

Summary:
Biosynthesis of the aromatic amino acids tyrosine, phenylalanine, and tryptophan proceeds via a common pathway to chorismate, at which point the pathway branches. One branch proceeds to tryptophan and the other to phenylalanine and tyrosine.

Aromatic amino acid biosynthesis in S. cerevisiae is controlled by a combination of feedback inhibition, activation of enzyme activity, and regulation of enzyme synthesis [PMID 1943992]. The carbon flow through the pathways are regulated primarily at the initial step and the branching points by the terminal end-products. The initial step of chorismate biosynthesis can be catalyzed by either isoenzyme Aro3p or Aro4p; Aro3p is inhibited by phenylalanine, and Aro4p by tyrosine [PMID 1943992]. The first step in the phenylalanine-tyrosine branch is feedback inhibited by tyrosine and activated by tryptophan [PMID 1943992], and the first step in the tryptophan branch is feedback inhibited by tryptophan. Most of the genes encoding for the aromatic amino acid biosynthetic enzymes are regulated by the transcriptional activator GCN4.
